adenophostin A
organism not stated, Comparative Toxicogenomics Database, MeSH C085029

Effects on cell and tissue processes:
- adenophostin A results in increased calcium-mediated signaling, in Microsomes (PMID 15857686)
